Relations of Homo sapiens WDR11 in Comparative Toxicogenomics Database, through Pathway Commons
Gene-to-gene relations here were derived automatically, often by joining two papers through a shared chemical. They need not mean that one gene acts on the other.

WDR11 has its state changed by AQP7 [PMID 11972053, 32406909]; AQP9 [PMID 11972053, 19341753, 32406909]; AS3MT [PMID 28537708, 32406909]; CTSL [PMID 23968587, 32406909]; GSTO1 [PMID 16930657, 32406909]; PNP [PMID 12928150, 19248796, 32406909]; SLCO1B1 [PMID 16479312, 32406909].
WDR11 is affected by 2,4-dibromophenyl 2,4,6-tribromophenyl ether [PMID 31675489]; 3,3',5,5'-tetrabromobisphenol A [PMID 31675489]; 4,4'-sulfonyldiphenol [PMID 34186270]; Arsenic [PMID 25304211]; Bisphenol B [PMID 34186270]; FR900359 [PMID 37730182]; Lactic Acid [PMID 30851411]; Resveratrol [PMID 23557933]; acrolein [PMID 32699268]; alpha-pinene [PMID 32699268]; aristolochic acid A [PMID 33212167]; arsenite(3-) [PMID 32406909]; benzo[a]pyrene [PMID 27901495]; bisphenol A [PMID 31675489, 34186270]; bisphenol F [PMID 34186270]; cadmium atom [PMID 35301059]; caffeine [PMID 35688186]; ivermectin [PMID 32959892]; lead(0) [PMID 28903495]; ozone [PMID 32699268]; paracetamol [PMID 21420995, 33387578]; sunitinib [PMID 31533062]; temozolomide [PMID 31758290]; valproic acid [PMID 23179753]; volatile organic compound [PMID 32699268].
WDR11 is in a complex with G3BP1.